L-homocysteine biosynthesis in Rhizobium etli (strain ATCC 51251 / DSM 11541 / JCM 21823 / NBRC 15573 / CFN 42)

Class: Amino-acid biosynthesis

Sub-pathway: L-homocysteine from S-adenosyl-L-homocysteine
Step 1 of 1: Adenosylhomocysteinase, gene ahcY (RHE_CH00031), UniProt Q2KE72, EC 3.13.2.1
  S-adenosyl-L-homocysteine + H2O = L-homocysteine + adenosine [RHEA:21708]
  Cofactors: NAD(+)
  Location: Cytoplasm
  Function: May play a key role in the regulation of the intracellular concentration of adenosylhomocysteine.
  Evidence for the pathway: by sequence model
